L-valine biosynthesis in Haemophilus influenzae (strain PittGG)

Class: Amino-acid biosynthesis

Sub-pathway: L-valine from pyruvate
Step 2 of 4: Ketol-acid reductoisomerase (NADP(+)), gene ilvC (CGSHiGG_06705), UniProt A5UHH1, EC 1.1.1.86
  (2R)-2,3-dihydroxy-3-methylbutanoate + NADP(+) = (2S)-2-acetolactate + NADPH + H(+) [RHEA:22068]
  (2R,3R)-2,3-dihydroxy-3-methylpentanoate + NADP(+) = (S)-2-ethyl-2-hydroxy-3-oxobutanoate + NADPH + H(+) [RHEA:13493]
  Cofactors: Mg(2+)
  Evidence for the pathway: by sequence model
Step 3 of 4: Dihydroxy-acid dehydratase, gene ilvD (CGSHiGG_07165), UniProt A5UHP2, EC 4.2.1.9
  (2R)-2,3-dihydroxy-3-methylbutanoate => 3-methyl-2-oxobutanoate + H2O [RHEA:24809]
  (2R,3R)-2,3-dihydroxy-3-methylpentanoate => (S)-3-methyl-2-oxopentanoate + H2O [RHEA:27694]
  Cofactors: [2Fe-2S] cluster, Mg(2+)
  Function: Functions in the biosynthesis of branched-chain amino acids. Catalyzes the dehydration of (2R,3R)-2,3-dihydroxy-3-methylpentanoate (2,3-dihydroxy-3-methylvalerate) into 2-oxo-3-methylpentanoate (2-oxo-3-methylvalerate) and of (2R)-2,3-dihydroxy-3-methylbutanoate (2,3-dihydroxyisovalerate) into 2-oxo-3-methylbutanoate (2-oxoisovalerate), the penultimate precursor to L-isoleucine and L-valine, respectively.
  Evidence for the pathway: by sequence model
